ADP-L-glycero-beta-D-manno-heptose biosynthesis in Yersinia pestis (strain Pestoides F)

Class: Nucleotide-sugar biosynthesis

Sub-pathway: ADP-L-glycero-beta-D-manno-heptose from D-glycero-beta-D-manno-heptose 7-phosphate
Step 1 of 4: Bifunctional protein HldE, gene hldE (YPDSF_0438), UniProt A4THT9, EC 2.7.1.167, 2.7.7.70
  D-glycero-beta-D-manno-heptose 7-phosphate + ATP = D-glycero-beta-D-manno-heptose 1,7-bisphosphate + ADP + H(+) [RHEA:27473]
  D-glycero-beta-D-manno-heptose 1-phosphate + ATP + H(+) = ADP-D-glycero-beta-D-manno-heptose + diphosphate [RHEA:27465]
  Evidence for the pathway: by sequence model
Step 3 of 4: Bifunctional protein HldE, gene hldE (YPDSF_0438), UniProt A4THT9, EC 2.7.1.167, 2.7.7.70
  D-glycero-beta-D-manno-heptose 7-phosphate + ATP = D-glycero-beta-D-manno-heptose 1,7-bisphosphate + ADP + H(+) [RHEA:27473]
  D-glycero-beta-D-manno-heptose 1-phosphate + ATP + H(+) = ADP-D-glycero-beta-D-manno-heptose + diphosphate [RHEA:27465]
  Evidence for the pathway: by sequence model
Step 4 of 4: ADP-L-glycero-D-manno-heptose-6-epimerase, gene hldD (YPDSF_3847), UniProt A4TSC8, EC 5.1.3.20
  ADP-D-glycero-beta-D-manno-heptose = ADP-L-glycero-beta-D-manno-heptose [RHEA:17577]
  Cofactors: NADP(+)
  Function: Catalyzes the interconversion between ADP-D-glycero-beta-D-manno-heptose and ADP-L-glycero-beta-D-manno-heptose via an epimerization at carbon 6 of the heptose.
  Evidence for the pathway: by sequence model
